Source: MetaCyc pathway diagram

Processes:
1. CO2 + N-methyl-Δ1-pyrrolinium cation => hygrine
2. hygrine => an unknown compound
3. an unknown compound => tropinone
4. tropinone + H+ + NADPH <=> NADP+ + tropine
   catalysed by: tropinone reductase I (inhibited by 8-thiabicyclo[3,2,1]octane-3-one, p-chloromercuribenzoate, Hg2+, Cu2+, diethylpyrocarbonate); tropinone reductase
5. (R)-phenyllactyl-CoA + tropine => coenzyme A + littorine
   catalysed by: tropine acyltransferase
6. littorine => (S)-atropinium
   catalysed by: littorine mutase
7. 2-oxoglutarate + (S)-atropinium + O2 => CO2 + (6S)-hydroxyhyoscyamine + succinate
   catalysed by: hyoscyamine 6β-hydroxylase
8. 2-oxoglutarate + (6S)-hydroxyhyoscyamine + O2 => H+ + succinate + H2O + CO2 + scopolamine
   catalysed by: hyoscyamine 6 β-hydroxylase; hyoscyamine 6β-hydroxylase

Pathway name: tropane alkaloids biosynthesis

Identifier: PWY-5317
